Organism: Rattus norvegicus
Source: CORUM 5.0

Subunits:
Itga7
Itgb1
Lama2

Complex: Itga7-Itgb11-Lama2 complex